MNXR160454: Omega-3 desaturase (14:0/20:5(5Z,8Z,11Z,14Z,17Z))(PC sn-2)

Reaction: Phosphatidylcholine(14:0/20:4(5Z,8Z,11Z,14Z)) + 2 NADH + 2 Ferricytochrome b5 + O2 = Phosphatidylcholine(14:0/20:5(5Z,8Z,11Z,14Z,17Z)) + 2 Ferrocytochrome b5 + 2 NAD(+) + 2 H2O
Not balanced or not checked.

The same reaction in each source database:
- BiGG PCW3DS_MYRS_EPA_sn2_c (Omega-3 desaturase (14:0/20:5(5Z,8Z,11Z,14Z,17Z))(PC sn-2)): 2 H2O H2O + 2 Nicotinamide adenine dinucleotide + 2 Ferrocytochrome b5 + Phosphatidylcholine(14:0/20:5(5Z,8Z,11Z,14Z,17Z)) = 2 Nicotinamide adenine dinucleotide - reduced + O2 O2 + 2 Ferricytochrome b5 + Phosphatidylcholine(14:0/20:4(5Z,8Z,11Z,14Z))
